SGSM2 (small G protein signaling modulator 2)
Signalling relations curated in SPIKE. Organism: Homo sapiens.

- Interacts with: AFP (IP) [PMID 16169070]; RGMA (IP) [PMID 16169070]; EGFR (IP) [PMID 16169070]; CA12 (IP) [PMID 16169070]; CHD3 (IP) [PMID 16169070]; FNBP1L (IP) [PMID 16169070]; MPP1 (IP) [PMID 16169070]; PTN (IP) [PMID 16169070, 16713569]; PNO1 (Y2H) [PMID 16169070]; CELSR3 (IP) [PMID 16169070]; ILF2 (Y2H) [PMID 16169070, 17145710]; KHDRBS3 (IP) [PMID 16169070]; RPS25 (IP) [PMID 16169070]; GDPD2 (IP) [PMID 16169070]